Pathway figure: Various AGE production pathways in the body and major AGE structures
Paper: Toxic AGEs (TAGE) Cause Lifestyle-Related Diseases. Masayoshi Takeuchi, et al. Antioxidants (Basel). 2024 Nov;13(11). PMC11591050, F2

Caption: Overview of the various AGE production pathways in the body and major AGE structures. G-6-P, glucose-6-phosphate; F-6-P, fructose-6-phosphate; F-1,6-BP, fructose-1,6-bisphosphate; GA-3-P, glyceraldehyde-3-phosphate; F-1-P, fructose-1-phosphate; GO, glyoxal; GO-AGEs, glyoxal-derived AGEs; Glycol-AGEs, glycolaldehyde-derived AGEs; CML, Nε-(carboxymethyl)lysine; Glu-AGEs, glucose-derived AGEs; 3-DG, 3-deoxyglucosone; 3-DG-AGEs, 3-deoxyglucosone-derived AGEs; MGO, methylglyoxal; MGO-AGEs, methylglyoxal-derived AGEs; GA, glyceraldehyde; GA-AGEs, glyceraldehyde-derived AGEs; Fru-AGEs, fructose-derived AGEs; G-H, GO-derived hydroimidazolone; GOLD, GO-lysine dimer; 3-DG-H, 3-DG-derived hydroimidazolone; DOLD, 3-DG-lysine dimer; MG-H1, MGO-derived hydroimidazolone 1; ArgP, argpyrimidine; CEL, Nε-(carboxyethyl)lysine; MOLD, MGO-lysine dimer; TAGE, toxic AGEs; GLAP, glyceraldehyde-derived pyridinium; PPG, pyrrolopyridinium lysine dimer derived from glyceraldehyde
